MNXR193263: 3-hydroxyacyl-[acyl-carrier-protein] dehydratase

Reaction: a (4S,3R)-3-hydroxy-4-methylhexanoyl-[acp] = a (2E,4S)-4-methylhex-2-enoyl-[acp] + H2O
Mass and charge balanced.
Compounds:
- a (4S,3R)-3-hydroxy-4-methylhexanoyl-[acp] (MNXM1133891; metacycM:4-Methyl-3-Hydroxyhexanoyl-ACP), C21H37N3O10PS*2, charge -1, SMILES [*]N[C@@H](COP(=O)([O-])OCC(C)(C)[C@@H](O)C(=O)NCCC(=O)NCCSC(=O)C[C@H](O)[C@@H](C)CC)C([*])=O
- a (2E,4S)-4-methylhex-2-enoyl-[acp] (MNXM1133896; metacycM:4-Methylhexenoyl-ACP), C21H35N3O9PS*2, charge -1, SMILES [*]N[C@@H](COP(=O)([O-])OCC(C)(C)[C@@H](O)C(=O)NCCC(=O)NCCSC(=O)/C=C/[C@@H](C)CC)C([*])=O
- H2O (WATER; mnx:WATER), H2O, charge 0, SMILES [H]O[H]
EC numbers: 4.2.1.59 (3-hydroxyacyl-[acyl-carrier-protein] dehydratase)

The same reaction in each source database:
- MetaCyc RXN-21615: a (4S,3R)-3-hydroxy-4-methylhexanoyl-[acp] => a (2E,4S)-4-methylhex-2-enoyl-[acp] + H2O
